Participants:
- cis-aconitate [cis-aconitate(3−)]: CHEBI:16383; formula C6H3O6, charge -3; SMILES O=C([O-])/C=C(/CC(=O)[O-])C(=O)[O-]
- H2O [water]: CHEBI:15377; formula H2O, charge 0; SMILES O
- D-threo-isocitrate [D-threo-isocitrate(3−)]: CHEBI:15562; formula C6H5O7, charge -3; SMILES O=C([O-])C[C@H](C(=O)[O-])[C@@H](O)C(=O)[O-]
Reaction SMILES (left to right): O=C([O-])/C=C(/CC(=O)[O-])C(=O)[O-].[H]O[H]>>O=C([O-])C[C@H](C(=O)[O-])[C@@H](O)C(=O)[O-]
Status: approved, chemically balanced.

Enzymes curated in Swiss-Prot (15 proteins, 10 organisms):
- Bos taurus (Bovine): ACO2, Aconitate hydratase, mitochondrial (P20004; physiological direction left-to-right; experimental; PMID:1334546); ACO1, Cytoplasmic aconitate hydratase (Q0VCU1; physiological direction left-to-right; experimental; PMID:1334546)
- Methanocaldococcus jannaschii (strain ATCC 43067 / DSM 2661 / JAL-1 / JCM 10045 / NBRC 100440) (Methanococcus jannaschii): hacA, Methanogen homoaconitase large subunit (Q58409; experimental; PMID:20170198); hacB, Methanogen homoaconitase small subunit (Q58667; experimental; PMID:20170198)
- Streptomyces viridochromogenes (strain DSM 40736 / JCM 4977 / BCRC 1201 / Tue 494): acnA, Aconitate hydratase A (D9X0I3; experimental; PMID:23116164)
- Dictyostelium discoideum (Social amoeba): aco2, Probable aconitate hydratase, mitochondrial (Q54XS2; physiological direction left-to-right; by similarity)
- Gallus gallus (Chicken): ACO1, Cytoplasmic aconitate hydratase (Q90875; physiological direction left-to-right; by similarity)
- Homo sapiens (Human): ACO1, Cytoplasmic aconitate hydratase (P21399; physiological direction left-to-right; by similarity); ACO2, Aconitate hydratase, mitochondrial (Q99798; physiological direction left-to-right; by similarity)
- Mus musculus (Mouse): Aco1, Cytoplasmic aconitate hydratase (P28271; physiological direction left-to-right; by similarity); Aco2, Aconitate hydratase, mitochondrial (Q99KI0; physiological direction left-to-right; by similarity)
- Oryctolagus cuniculus (Rabbit): ACO1, Cytoplasmic aconitate hydratase (Q01059; physiological direction left-to-right; by similarity)
- Rattus norvegicus (Rat): Aco1, Cytoplasmic aconitate hydratase (Q63270; physiological direction left-to-right; by similarity); Aco2, Aconitate hydratase, mitochondrial (Q9ER34; physiological direction left-to-right; by similarity)
- Sus scrofa (Pig): ACO2, Aconitate hydratase, mitochondrial (P16276; physiological direction left-to-right; by similarity)

Literature: PMID:13126098, PMID:11782506, PMID:8151704

These participants make up RHEA:22144: cis-aconitate + H2O = D-threo-isocitrate
Cross-references: EcoCyc ACONITATEHYDR-RXN; MetaCyc ACONITATEHYDR-RXN; KEGG R01900
Comment: RHEA:22144 part of RHEA:10336
